ent-cassadiene hydroxylase
EC 1.14.14.69
Class: Oxidoreductases > Acting on paired donors, with incorporation or reduction of molecular oxygen > With reduced flavin or flavoprotein as one donor, and incorporation of one atom of oxygen into the other donor
Systematic name: ent-cassa-12,15-diene,[reduced NADPH---hemoprotein reductase]:oxygen oxidoreductase (ent-3beta-hydroxycassa-12,15-dien-2-one-forming)
Also called: CYP71Z7

Reaction
* ent-cassa-12,15-diene + 3 [reduced NADPH---hemoprotein reductase] + 3 O2 = ent-3beta-hydroxycassa-12,15-dien-2-one + 3 [oxidized NADPH---hemoprotein reductase] + 4 H2O (overall reaction)
* (1a) ent-cassa-12,15-diene + [reduced NADPH---hemoprotein reductase] + O2 = ent-cassa-12,15-dien-2beta-ol + [oxidized NADPH---hemoprotein reductase] + H2O
* (1b) ent-cassa-12,15-dien-2beta-ol + [reduced NADPH---hemoprotein reductase] + O2 = ent-cassa-12,15-dien-2-one + [oxidized NADPH---hemoprotein reductase] + 2 H2O
* (1b') ent-cassa-12,15-dien-2beta-ol + [reduced NADPH---hemoprotein reductase] + O2 = ent-cassa-12,15-diene-2beta,3beta-diol + [oxidized NADPH---hemoprotein reductase] + H2O
* (1c) ent-cassa-12,15-dien-2-one + [reduced NADPH---hemoprotein reductase] + O2 = ent-3beta-hydroxycassa-12,15-dien-2-one + [oxidized NADPH---hemoprotein reductase] + H2O
* (1c') ent-cassa-12,15-diene-2beta,3beta-diol + [reduced NADPH---hemoprotein reductase] + O2 = ent-3beta-hydroxycassa-12,15-dien-2-one + [oxidized NADPH---hemoprotein reductase] + 2 H2O

Reactions in KEGG
* ent-Cassa-12,15-diene + 3 [Reduced NADPH---hemoprotein reductase] + 3 Oxygen <=> ent-3beta-Hydroxycassa-12,15-dien-2-one + 3 [Oxidized NADPH---hemoprotein reductase] + 4 H2O (R11981)
* ent-Cassa-12,15-diene + [Reduced NADPH---hemoprotein reductase] + Oxygen <=> ent-Cassa-12,15-dien-2beta-ol + [Oxidized NADPH---hemoprotein reductase] + H2O (R11982)
* ent-Cassa-12,15-dien-2beta-ol + [Reduced NADPH---hemoprotein reductase] + Oxygen <=> ent-Cassa-12,15-dien-2-one + [Oxidized NADPH---hemoprotein reductase] + 2 H2O (R11983)
* ent-Cassa-12,15-dien-2beta-ol + [Reduced NADPH---hemoprotein reductase] + Oxygen <=> ent-Cassa-12,15-diene-2beta,3beta-diol + [Oxidized NADPH---hemoprotein reductase] + H2O (R11985)
* ent-Cassa-12,15-dien-2-one + [Reduced NADPH---hemoprotein reductase] + Oxygen <=> ent-3beta-Hydroxycassa-12,15-dien-2-one + [Oxidized NADPH---hemoprotein reductase] + H2O (R11984)
* ent-Cassa-12,15-diene-2beta,3beta-diol + [Reduced NADPH---hemoprotein reductase] + Oxygen <=> ent-3beta-Hydroxycassa-12,15-dien-2-one + [Oxidized NADPH---hemoprotein reductase] + 2 H2O (R11986)

Substrates
* ent-cassa-12,15-diene; [reduced NADPH---hemoprotein reductase]; O2; ent-cassa-12,15-dien-2beta-ol; (1b') ent-cassa-12,15-dien-2beta-ol; ent-cassa-12,15-dien-2-one; (1c') ent-cassa-12,15-diene-2beta,3beta-diol

Products
* ent-3beta-hydroxycassa-12,15-dien-2-one; [oxidized NADPH---hemoprotein reductase]; H2O; ent-cassa-12,15-dien-2beta-ol; ent-cassa-12,15-dien-2-one; ent-cassa-12,15-diene-2beta,3beta-diol

Pathways
* Diterpenoid biosynthesis (map00904)
* Biosynthesis of secondary metabolites (map01110)

Comment
* A cytochrome P-450 (heme-thiolate) protein isolated from the plant Oryza sativa (rice) that is involved in phytocassanes biosynthesis. Depending on the order of activities, the enzyme may form either ent-cassa-12,15-dien-2-one or ent-cassa-12,15-diene-2beta,3beta-diol as an intermediate.

Orthologs
* ent-cassadiene hydroxylase (CYP71Z7, K21291)

History
* EC 1.14.14.69 created 2018

References
* Kitaoka N et al. Optimization of recombinant expression enables discovery of novel cytochrome P450 activity in rice diterpenoid biosynthesis. Appl Microbiol Biotechnol 99:7549-58 (2015) PMID:25758958
